EC 4.1.3.46: (R)-citramalyl-CoA lyase

Reaction catalysed:
- (3R)-citramalyl-CoA = pyruvate + acetyl-CoA
Comments:
- The enzyme, purified from the bacterium Chloroflexus aurantiacus, has no activity with (3S)-citramalyl-CoA (cf. EC 4.1.3.25).
Class: Lyases (EC 4.-.-.-) > Carbon-carbon lyases (EC 4.1.-.-) > Oxo-acid-lyases (EC 4.1.3.-)
Rhea reactions: (3R)-citramalyl-CoA = pyruvate + acetyl-CoA (RHEA:38275)
Cofactors recorded on its proteins: Mn(2+) (1), Co(2+) (1), Ni(2+) (1), Mg(2+) (1)

Swiss-Prot proteins (1 in 1 organisms):
- Chloroflexus aurantiacus (strain ATCC 29366 / DSM 635 / J-10-fl): ccl (A9WGE2)
